Type: protein
Organism: Homo sapiens

Targets:
- [this protein] up-regulates JNK (protein family) by binding. PMID 15767678
- [this protein] up-regulates MAP2K4 by binding. PMID 10523642
- [this protein] up-regulates MAP2K7 by binding. PMID 10629060
- [this protein] up-regulates MAP3K1 by binding. PMID 10523642
- [this protein] up-regulates MAP3K11 by binding. PMID 10629060
- [this protein] up-regulates MAPK10 by binding. PMID 15767678
- [this protein] up-regulates MAPK8 by binding. PMID 15767678
- [this protein] up-regulates MAPK9 by binding. PMID 15767678

Regulator: MAPK8IP3
Identifier: Q9UPT6
Protein name: C-Jun-amino-terminal kinase-interacting protein 3